Organism: Photobacterium profundum (strain SS9)

Member: 2-dehydro-3-deoxyphosphooctonate aldolase, gene kdsA (PBPRA2841), UniProt Q6LNB8, EC 2.5.1.55
  D-arabinose 5-phosphate + phosphoenolpyruvate + H2O = 3-deoxy-alpha-D-manno-2-octulosonate-8-phosphate + phosphate [RHEA:14053]
  Location: Cytoplasm
  Evidence for the pathway: by sequence model
Member: 3-deoxy-manno-octulosonate cytidylyltransferase, gene kdsB (PBPRA2382), UniProt Q6LPK9, EC 2.7.7.38
  3-deoxy-alpha-D-manno-oct-2-ulosonate + CTP = CMP-3-deoxy-beta-D-manno-octulosonate + diphosphate [RHEA:23448]
  Location: Cytoplasm
  Evidence for the pathway: by sequence model

Pathway: lipopolysaccharide biosynthesis (bacterial outer membrane biogenesis) in Photobacterium profundum (strain SS9).
